tribromodiphenyl ether 28
Cricetulus griseus, Comparative Toxicogenomics Database, MeSH C533760

Effects on cell and tissue processes:
- tribromodiphenyl ether 28 metabolite affects negative regulation of thyroid hormone mediated signaling pathway, in CHO Cells (PMID 24076165)
